KLHL18: innate immunity interactions
Curated in InnateDB. Organism: Homo sapiens.

- NEDD8 physically associates with KLHL18 (physical association). anti tag coimmunoprecipitation, epithelial cell, embryonic kidney cell line, PMID 21145461